Caption: Model of the mechanism of action of P2X receptors in cardiac myocytes. Stimulation of cardiac P2X4R activates eNOS. This is accomplished by a localized increase in calcium near eNOS, binding to local calmodulin and leading to increased eNOS activity. A calcium gradient is set up by diffusion, with minor amounts reaching the SR. NO production can lead to stimulation of two principal downstream effectors, soluble guanylyl cyclase with cyclic GMP accumulation and activation of protein kinase G (PKG) as well as S-nitrosylation of myocardial proteins. These two downstream effectors represent both PKG-dependent and independent pathways, which are known to exert a salutary effect in heart failure and in ischemia/reperfusion injury.
Paper: P2X4 receptor–eNOS signaling pathway in cardiac myocytes as a novel protective mechanism in heart failure. Ronghua Yang, et al. Comput Struct Biotechnol J. 2015;13:1-7. PMC4348440, F6
Pathway figure: The mechanism of action of P2X receptors in cardiac myocytes
